Causal activity model. Organism: Danio rerio.

1. activity of kcnq1.1 [genetic interaction: PMID 30116893]
   is causally upstream of or within cardiac muscle cell action potential [genetic interaction: PMID 30116893]
2. activity of ZDB-GENE-141104-1 [genetic interaction: PMID 30116893]
   is causally upstream of or within cardiac muscle cell action potential [genetic interaction: PMID 30116893]

Gene products: ZDB-GENE-141104-1, kcnq1.1

Model: ZDB-PUB-180820-5